RN 1734
Mus musculus, Comparative Toxicogenomics Database, MeSH C544743

Interactions in context:
- RN 1734 inhibits the reaction [Trinitrobenzenesulfonic Acid results in increased activity of MPO protein] (PMID 22882778)
